Source: MetaCyc pathway diagram

Processes:
1. arg + H+ <=> agmatine + CO2
   catalysed by: ADC; arginine decarboxylase; SpeA; SpeA (needs or is activated by PLP [outer membrane-bounded periplasmic space], Mg2+ [outer membrane-bounded periplasmic space]) (inhibited by (E)-α-monofluoromethyldehydroarginine [outer membrane-bounded periplasmic space], spermidine [outer membrane-bounded periplasmic space], α-difluoromethylarginine [outer membrane-bounded periplasmic space], α -ethynylagmatine [outer membrane-bounded periplasmic space], α -allenylagmatine [outer membrane-bounded periplasmic space], putrescine [outer membrane-bounded periplasmic space], α-monofluoromethylagmatine [outer membrane-bounded periplasmic space], α-monofluoromethylarginine [outer membrane-bounded periplasmic space]); AdiA (needs or is activated by PLP) (inhibited by lys, L-ornithine, a guanido compound, spermidine, a ureido compound); pyruvoyl-dependent arginine decarboxylase (arginine decarboxylase proenzyme cleavage product α subunit, arginine decarboxylase proenzyme cleavage product β subunit)
2. agmatine + H2O => putrescine + urea
   catalysed by: SpeB (needs or is activated by Mn2+) (inhibited by EGTA, L-ornithine, EDTA, arg); agmatinase [mitochondrion]; SpeB
3. glu + putrescine + ATP => H+ + phosphate + ADP + γ-glutamyl-L-putrescine
   catalysed by: PuuA
4. H2O + O2 + γ-glutamyl-L-putrescine => 4-(γ-L-glutamylamino)butanal + hydrogen peroxide + ammonium
   catalysed by: PuuB
5. H2O + NAD(P)+ + 4-(γ-L-glutamylamino)butanal => 4-(γ-L-glutamylamino)butanoate + 2 H+ + NAD(P)H
   catalysed by: PuuC
6. H2O + 4-(γ-L-glutamylamino)butanoate => glu + 4-aminobutanoate
   catalysed by: PuuD
7. putrescine + 2-oxoglutarate => glu + 4-aminobutanal
   catalysed by: PatA
8. NAD+ + H2O + 4-aminobutanal => 4-aminobutanoate + 2 H+ + NADH
   catalysed by: PatD; KauB; 4-trimethylaminobutyraldehyde dehydrogenase; PuuC; guanidinobutyraldehyde dehydrogenase / aminobutyraldehyde dehydrogenase; betaine aldehyde / aminoaldehyde dehydrogenase [peroxisome]
9. 2-oxoglutarate + 4-aminobutanoate <=> succinate semialdehyde + glu
   catalysed by: GabT; GabT (needs or is activated by PLP) (inhibited by carboxymethoxylamine, N-ethylmaleimide, gabaculine, phenylhydrazine, hydroxylamine, Hg2+, 5,5'-dithio-bis-2-nitrobenzoate); PuuE; YGR019W; GABA-T (needs or is activated by PLP [mitochondrial matrix]) (inhibited by vigabatrin [mitochondrial matrix])
10. H2O + NAD+ + succinate semialdehyde => 2 H+ + NADH + succinate
   catalysed by: succinate semialdehyde dehydrogenase (needs or is activated by glutarate semialdehyde [mitochondrial matrix]) (inhibited by 4-hydroxybenzaldehyde [mitochondrial matrix], Zn2+ [mitochondrial matrix], 3-hydroxybenzaldehyde [mitochondrial matrix], Cd2+ [mitochondrial matrix], Cu2+ [mitochondrial matrix], disulfiram [mitochondrial matrix], Hg2+ [mitochondrial matrix], Cr3+ [mitochondrial matrix]); Sad; NmpF; NAD-dependent succinate semialdehyde dehydrogenase; NAD-dependent succinate semialdehyde dehydrogenase (inhibited by NADH [mitochondrial matrix], ATP [mitochondrial matrix], PLP [mitochondrial matrix], ADP [mitochondrial matrix], 4-hydroxybenzaldehyde [mitochondrial matrix], AMP [mitochondrial matrix]); PuuC
11. H2O + succinate semialdehyde + NADP+ => NADPH + succinate + 2 H+
   catalysed by: GabD (inhibited by 3-methylbenzaldehyde); succinate-semialdehyde dehydrogenase; Rv0234c (needs or is activated by Mg2+); Sad; GabD

The pathway described above is: superpathway of L-arginine, putrescine, and 4-aminobutanoate degradation

Identifier: ARGDEG-PWY
